Neoagarohexaose
KEGG glycan G01464
Also called: (Gal)3 (L3,6-Anhydro-Gal)3

## Properties
  Mass: 936.8
  Composition: (Gal)3 (L3,6-Anhydro-Gal)3

## Cross-references
  CCSD
  GlyTouCan: G84115CM
  JCGGDB: JCGG-STR008754
